Pathway: 7-cyano-7-deazaguanine biosynthesis
Organism: Proteus mirabilis (strain HI4320)

Class: Purine metabolism

Member: 7-cyano-7-deazaguanine synthase, gene queC (PMI0122), UniProt B4EU60, EC 6.3.4.20
  7-carboxy-7-carbaguanine + NH4(+) + 2 ATP => 7-cyano-7-carbaguanine + 2 AMP + 2 diphosphate + 2 H(+) [RHEA:27982]
  7-carboxy-7-carbaguanine + ATP + H(+) => 7-carboxyadenylyl-7-carbaguanine + diphosphate [RHEA:85175]
  7-carboxyadenylyl-7-carbaguanine + NH4(+) => 7-amido-7-carbaguanine + AMP + 2 H(+) [RHEA:85179]
  7-amido-7-carbaguanine + ATP => 7-iminomethyladenylyl-7-carbaguanine + diphosphate [RHEA:85183]
  7-iminomethyladenylyl-7-carbaguanine => 7-cyano-7-carbaguanine + AMP + H(+) [RHEA:85187]
  Cofactors: Zn(2+)
  Function: Catalyzes the ATP-dependent conversion of 7-carboxy-7-deazaguanine (CDG) to 7-cyano-7-deazaguanine (preQ(0)).
  Evidence for the pathway: by sequence model
